# antitoxin ChpS
KEGG ortholog K18842
Symbol: chpS, chpBI

[Functional classification]
KEGG Orthology (KO) > Brite Hierarchies > Protein families: signaling and cellular processes > Prokaryotic defense system
Prokaryotic defense system > Toxin-antitoxin system (TA system) > Type II TA system > ChpB-ChpS

[Genes in model organisms]
Escherichia coli K-12 MG1655: chpS

[Cross-references]
COG: COG2336

[References]
Santos Sierra S et al. Functional interactions between chpB and parD, two homologous conditional killer systems found in the Escherichia coli chromosome and in plasmid R1. FEMS Microbiol Lett 168:51-8 (1998) PMID:9812362
